Relations of Homo sapiens BNIP3P2 in Comparative Toxicogenomics Database, through Pathway Commons

BNIP3P2 is affected by S-(1,2-dichlorovinyl)-L-cysteine [PMID 35811015].